Target: MT1A
Organism: Homo sapiens
Identifier: P04731
Protein name: Metallothionein-1A

Regulation collected from pathway and interaction resources:
MTF1 (Metal regulatory transcription factor 1) induces transcription of MT1A [ExTRI, NTNU.Curated; PMID 10605938, 10952993, 11230134, 11444530, 12417732, 12716893, 12764133, 14627804, 14998373, 15142038, 16615093, 16847313, 18230604, 18337454, 21035574, 8026472, 8467794, 8824273, 9582278]
USF1 (Upstream stimulatory factor 1) induces transcription of MT1A [ExTRI, NTNU.Curated; PMID 10597227, 11230134, 9020035, 9374477, 9388470, 9801317]
NFIC (Nuclear factor 1 C-type) induces transcription of MT1A [ExTRI, NTNU.Curated; PMID 11444530, 12426140, 22228435]
SP1 (Transcription factor Sp1) induces transcription of MT1A [ExTRI, TFactS; PMID 10597227, 10884303, 3683394]
NRF1 (Nuclear respiratory factor 1) induces transcription of MT1A [ExTRI, NTNU.Curated; PMID 18826952, 24462598]
FOS (Protein c-Fos) induces transcription of MT1A [ExTRI, NTNU.Curated, RegNetwork, TRED, DoRothEA confidence D; PMID 14627804]
NR3C1 (Glucocorticoid receptor) induces transcription of MT1A [ExTRI, NTNU.Curated; PMID 9705897]
RBPJ (Recombining binding protein suppressor of hairless) induces transcription of MT1A [TFactS; PMID 15979417]
STAT3 (Signal transducer and activator of transcription 3) induces transcription of MT1A [ExTRI, NTNU.Curated; PMID 9705897]
Binding partners, no direction known: GPR50 [Lit-BM-17, SPIKE; PMID 16778767]

Intercellular roles and location: intracellular